Richards2016 - Genome-scale metabolic reconstruction of Methanococcus maripaludis (iMR539) (BioModels BIOMD0000001099): Glycolate, Glyoxylate Interconversions
Organism: Methanococcus maripaludis
2 reactions.

1. glycolaldehyde:NAD+ oxidoreductase (rxn00979[c0]), EC 1.2.1.21
   H2O + NAD + Glycolaldehyde <=> 2 H+ + NADH + Glycolate  (cytosol)

2. Glycolate:NAD+ oxidoreductase (rxn00512[c0]), EC 1.1.1.26, 1.1.1.29
   NAD + Glycolate <=> H+ + NADH + Glyoxalate  (cytosol)